microRNA: mmu-miR-200a-3p
Species: Mus musculus
Database: miRTarBase
Content: experimentally tested microRNA to target interactions; genes are those of the organism named

Repressed targets with strong evidence (15):
- Sirt1 (sirtuin 1): qRT-PCR, Western blot; PMID 25966629
- Pkd1 (polycystin 1, transient receptor potential channel interacting): Luciferase reporter assay, Microarray, Northern blot, qRT-PCR, Western blot; PMID 23138483
- Mitf (melanogenesis associated transcription factor): Luciferase reporter assay, Western blotting, Microarray, qRT-PCR; PMID 32034251
- Pafah1b1 (platelet-activating factor acetylhydrolase, isoform 1b, subunit 1): Western blot; PMID 23776576
- Dlx5 (distal-less homeobox 5): qRT-PCR, Luciferase reporter assay, Western blot (site TCAGTTTTGGGACTACAGTGTTG); PMID 19454767
- Igf2 (insulin-like growth factor 2): Luciferase reporter assay, Western blot; PMID 26247408
- Cdsn (corneodesmosin): Luciferase reporter assay, Western blotting, qRT-PCR (site catTCATAACTTGGCTCAGTGTTt); PMID 37251885
- Mnx1 (motor neuron and pancreas homeobox 1): Luciferase reporter assay, qRT-PCR, Western blot; PMID 26801823
- Irs2 (insulin receptor substrate 2): Luciferase reporter assay, qRT-PCR; PMID 24394757
- Nrp1 (neuropilin 1): Luciferase reporter assay, Western blot; PMID 19745813
- Zeb1 (zinc finger E-box binding homeobox 1): Reporter assay; PMID 21049046
- Ctnnb1 (catenin beta 1): Immunoblot, Immunohistochemistry, qRT-PCR, Western blot; PMID 20826811
- Zeb2 (zinc finger E-box binding homeobox 2): Reporter assay; Reporter assay;qRT-PCR; Luciferase reporter assay (site ttACCTTTGCACCAGCTTCAGTGTTA); Immunoblot, Immunohistochemistry, qRT-PCR, Western blot, Reporter assay, Reporter assay;qRT-PCR, Luciferase reporter assay; PMID 18411277, 21049046, 24245745, 20826811
- Slc23a2 (solute carrier family 23 (nucleobase transporters), member 2): Luciferase reporter assay, qRT-PCR (site CAGUGUUU); HITS-CLIP, Luciferase reporter assay, qRT-PCR (site UCUUUGAAAUCAGUGU); PMID 25617715, 23142080
- Dcx (doublecortin): Western blot; PMID 23776576

Tested and not found to be a functional target (1):
- Flt1 (FMS-like tyrosine kinase 1): Luciferase reporter assay; PMID 21115742

Weak evidence from HITS-CLIP, PMID 21258322 (4):
Dph7 Hnf4g Homez N4bp2l2

Weak evidence from HITS-CLIP, PMID 23142080 (12):
Abhd18, Adprm, Ccdc110, Fam227a, Hephl1, Lsm12, Mc1r, Mtmr6, Myh10, Olfm1, Qki, Tgfb2

Weak evidence from HITS-CLIP, PMID 25083871 (12):
Smurf2 Rasgrp1 Fat3 Erc2 Zfp408 Ppp4r2 Wdr70 Ptpn21 Hipk3 Flnb Defb21 1600012H06Rik
